# A-kinase anchor protein 5
KEGG ortholog K16522
Symbol: AKAP5

Functional classification
- KEGG Orthology (KO) > Brite Hierarchies > Protein families: metabolism > Protein phosphatases and associated proteins
- Protein phosphatases and associated proteins > Protein serine/threonine phosphatases > Phosphoprotein phosphatases (PPPs) > Calcineurin (PPP3/ PP2B) > Other calcineurin-interacting proteins

Genes in model organisms
- Homo sapiens (human): AKAP5
- Mus musculus (house mouse): Akap5
- Rattus norvegicus (rat): Akap5

References
- Gold MG et al. Architecture and dynamics of an A-kinase anchoring protein 79 (AKAP79) signaling complex. Proc Natl Acad Sci U S A 108:6426-31 (2011) doi:10.1073/pnas.1014400108
